Pathway figure: Nrf2-mediated oxidative stress response pathway is altered at multiple levels by DNA methylation in COPD airways
Paper: DNA Methylation Is Globally Disrupted and Associated with Expression Changes in Chronic Obstructive Pulmonary Disease Small Airways. Emily A. Vucic, et al. Am J Respir Cell Mol Biol. 2014 May;50(5):912-922. PMC4068945, F4
Possible Homo sapiens genes, matched automatically to the figure's text: PTEN, GSK3B, KEAP1, CUL3, RBX1, JUND, MAFG, FTH1, GSTM1, AOX1, EPHX1

Caption: The Nrf2-mediated oxidative stress response pathway is altered at multiple levels by DNA methylation in COPD airways. Increased cellular levels of reactive oxidative species (ROS), which are produced from multiple sources, inhibit Kelch-like ECH-associated protein 1 (KEAP1)/Cullin 3 (CUL3)/ring-box 1, E3 ubiquitin protein ligase (RBX1)-mediated NRF2 ubiquitination and proteosomal degradation, allowing NRF2 nuclear translocation. Antioxidant response element (ARE) genes, which are transcriptionally activated by NRF2, mediate a multitude of processes involved in cellular protection from ROS damage. Compared with small airways from individuals with normal lung function, genes in the Nrf2 pathway are differentially altered at the level of DNA methylation and gene expression at multiple up- and downstream points in COPD small airways. Genes hypermethylated in COPD airways are colored light blue; genes hypermethylated and concomitantly underexpressed in COPD airways are colored green. An impaired Nrf2 response can result in increased damage from ROS.
